Reaction: NADH + 2 H(+) + (R)-3,3-dimethylmalate = (R)-4-dehydropantoate + NAD(+) + H2O
Mass and charge balanced.

The same reaction in each source database:
- KEGG: (R)-4-Dehydropantoate + NAD+ + H2O <=> (R)-3,3-Dimethylmalate + NADH + H+
- MetaCyc: (R)-4-dehydropantoate + H2O + NAD+ = (R)-3,3-dimethylmalate + NADH + 2 H+
- Rhea: (R)-4-dehydropantoate + NAD(+) + H2O = (R)-3,3-dimethylmalate + NADH + 2 H(+)
- ModelSEED: H2O + NAD + (R)-4-Dehydropantoate = NADH + 2 H+ + (R)-3,3-Dimethylmalate

Names: (R)-4-dehydropantoate:NAD+ 4-oxidoreductase; (R)-dehydropantoate dehydrogenase; D-2-hydroxy-3,3-dimethyl-3-formylpropionate:diphosphopyridine nucleotide (DPN+) oxidoreductase; D-aldopantoate dehydrogenase; R03198
EC numbers: 1.2.1.33 ((R)-dehydropantoate dehydrogenase)
Source identifiers: KEGG R03198, MetaCyc R-DEHYDROPANTOATE-DEHYDROGENASE-RXN, Rhea 19349, ModelSEED rxn02289
MetaNetX MNXR108014
